Curated chemical-gene interactions, Comparative Toxicogenomics Database (part 4 of 16)
Organism: Mus musculus

- [the compound co-treated with 2,5,2',5'-tetrachlorobiphenyl co-treated with 2,4,5,2',5'-pentachlorobiphenyl co-treated with 2,2',3',4,4',5-hexachlorobiphenyl co-treated with 2,4,5,2',4',5'-hexachlorobiphenyl co-treated with PCB 180] results in increased expression of CORT mRNA (PMID 25510870)
- [the compound co-treated with 2,5,2',5'-tetrachlorobiphenyl co-treated with 2,4,5,2',5'-pentachlorobiphenyl co-treated with 2,2',3',4,4',5-hexachlorobiphenyl co-treated with 2,4,5,2',4',5'-hexachlorobiphenyl co-treated with PCB 180] results in decreased expression of COX4I1 mRNA (PMID 25510870)
- [the compound co-treated with 2,5,2',5'-tetrachlorobiphenyl co-treated with 2,4,5,2',5'-pentachlorobiphenyl co-treated with 2,2',3',4,4',5-hexachlorobiphenyl co-treated with 2,4,5,2',4',5'-hexachlorobiphenyl co-treated with PCB 180] results in decreased expression of COX6B2 mRNA (PMID 25510870)
- [the compound co-treated with 2,5,2',5'-tetrachlorobiphenyl co-treated with 2,4,5,2',5'-pentachlorobiphenyl co-treated with 2,2',3',4,4',5-hexachlorobiphenyl co-treated with 2,4,5,2',4',5'-hexachlorobiphenyl co-treated with PCB 180] results in decreased expression of COX7A1 mRNA (PMID 25510870)
- [the compound co-treated with 2,5,2',5'-tetrachlorobiphenyl co-treated with 2,4,5,2',5'-pentachlorobiphenyl co-treated with 2,2',3',4,4',5-hexachlorobiphenyl co-treated with 2,4,5,2',4',5'-hexachlorobiphenyl co-treated with PCB 180] results in decreased expression of CPA2 mRNA (PMID 25510870)
- [the compound co-treated with 2,5,2',5'-tetrachlorobiphenyl co-treated with 2,4,5,2',5'-pentachlorobiphenyl co-treated with 2,2',3',4,4',5-hexachlorobiphenyl co-treated with 2,4,5,2',4',5'-hexachlorobiphenyl co-treated with PCB 180] results in increased expression of CPAP mRNA (PMID 25510870)
- [the compound co-treated with 2,5,2',5'-tetrachlorobiphenyl co-treated with 2,4,5,2',5'-pentachlorobiphenyl co-treated with 2,2',3',4,4',5-hexachlorobiphenyl co-treated with 2,4,5,2',4',5'-hexachlorobiphenyl co-treated with PCB 180] results in increased expression of CPNE1 mRNA (PMID 25510870)
- [the compound co-treated with 2,5,2',5'-tetrachlorobiphenyl co-treated with 2,4,5,2',5'-pentachlorobiphenyl co-treated with 2,2',3',4,4',5-hexachlorobiphenyl co-treated with 2,4,5,2',4',5'-hexachlorobiphenyl co-treated with PCB 180] results in decreased expression of CPNE9 mRNA (PMID 25510870)
- [the compound co-treated with 2,5,2',5'-tetrachlorobiphenyl co-treated with 2,4,5,2',5'-pentachlorobiphenyl co-treated with 2,2',3',4,4',5-hexachlorobiphenyl co-treated with 2,4,5,2',4',5'-hexachlorobiphenyl co-treated with PCB 180] results in decreased expression of CPSF4L mRNA (PMID 25510870)
- [the compound co-treated with 2,5,2',5'-tetrachlorobiphenyl co-treated with 2,4,5,2',5'-pentachlorobiphenyl co-treated with 2,2',3',4,4',5-hexachlorobiphenyl co-treated with 2,4,5,2',4',5'-hexachlorobiphenyl co-treated with PCB 180] results in increased expression of CPTP mRNA (PMID 25510870)
- [the compound co-treated with 2,5,2',5'-tetrachlorobiphenyl co-treated with 2,4,5,2',5'-pentachlorobiphenyl co-treated with 2,2',3',4,4',5-hexachlorobiphenyl co-treated with 2,4,5,2',4',5'-hexachlorobiphenyl co-treated with PCB 180] results in decreased expression of CRB3 mRNA (PMID 25510870)
- [the compound co-treated with 2,5,2',5'-tetrachlorobiphenyl co-treated with 2,4,5,2',5'-pentachlorobiphenyl co-treated with 2,2',3',4,4',5-hexachlorobiphenyl co-treated with 2,4,5,2',4',5'-hexachlorobiphenyl co-treated with PCB 180] results in decreased expression of CREBL2 mRNA (PMID 25510870)
- [the compound co-treated with 2,5,2',5'-tetrachlorobiphenyl co-treated with 2,4,5,2',5'-pentachlorobiphenyl co-treated with 2,2',3',4,4',5-hexachlorobiphenyl co-treated with 2,4,5,2',4',5'-hexachlorobiphenyl co-treated with PCB 180] results in decreased expression of CRHR2 mRNA (PMID 25510870)
- [the compound co-treated with 2,5,2',5'-tetrachlorobiphenyl co-treated with 2,4,5,2',5'-pentachlorobiphenyl co-treated with 2,2',3',4,4',5-hexachlorobiphenyl co-treated with 2,4,5,2',4',5'-hexachlorobiphenyl co-treated with PCB 180] results in decreased expression of CRIPTO mRNA (PMID 25510870)
- [the compound co-treated with 2,5,2',5'-tetrachlorobiphenyl co-treated with 2,4,5,2',5'-pentachlorobiphenyl co-treated with 2,2',3',4,4',5-hexachlorobiphenyl co-treated with 2,4,5,2',4',5'-hexachlorobiphenyl co-treated with PCB 180] results in decreased expression of CRLF1 mRNA (PMID 25510870)
- [the compound co-treated with 2,5,2',5'-tetrachlorobiphenyl co-treated with 2,4,5,2',5'-pentachlorobiphenyl co-treated with 2,2',3',4,4',5-hexachlorobiphenyl co-treated with 2,4,5,2',4',5'-hexachlorobiphenyl co-treated with PCB 180] results in decreased expression of CRTAM mRNA (PMID 25510870)
- [the compound co-treated with 2,5,2',5'-tetrachlorobiphenyl co-treated with 2,4,5,2',5'-pentachlorobiphenyl co-treated with 2,2',3',4,4',5-hexachlorobiphenyl co-treated with 2,4,5,2',4',5'-hexachlorobiphenyl co-treated with PCB 180] results in decreased expression of CRYAB mRNA (PMID 25510870)
- [the compound co-treated with 2,5,2',5'-tetrachlorobiphenyl co-treated with 2,4,5,2',5'-pentachlorobiphenyl co-treated with 2,2',3',4,4',5-hexachlorobiphenyl co-treated with 2,4,5,2',4',5'-hexachlorobiphenyl co-treated with PCB 180] results in decreased expression of CRYBB2 mRNA (PMID 25510870)
- [the compound co-treated with 2,5,2',5'-tetrachlorobiphenyl co-treated with 2,4,5,2',5'-pentachlorobiphenyl co-treated with 2,2',3',4,4',5-hexachlorobiphenyl co-treated with 2,4,5,2',4',5'-hexachlorobiphenyl co-treated with PCB 180] results in increased expression of CRYBG3 mRNA (PMID 25510870)
- [the compound co-treated with 2,5,2',5'-tetrachlorobiphenyl co-treated with 2,4,5,2',5'-pentachlorobiphenyl co-treated with 2,2',3',4,4',5-hexachlorobiphenyl co-treated with 2,4,5,2',4',5'-hexachlorobiphenyl co-treated with PCB 180] results in decreased expression of CSDC2 mRNA (PMID 25510870)
- [the compound co-treated with 2,5,2',5'-tetrachlorobiphenyl co-treated with 2,4,5,2',5'-pentachlorobiphenyl co-treated with 2,2',3',4,4',5-hexachlorobiphenyl co-treated with 2,4,5,2',4',5'-hexachlorobiphenyl co-treated with PCB 180] results in decreased expression of CSMD3 mRNA (PMID 25510870)
- [the compound co-treated with 2,5,2',5'-tetrachlorobiphenyl co-treated with 2,4,5,2',5'-pentachlorobiphenyl co-treated with 2,2',3',4,4',5-hexachlorobiphenyl co-treated with 2,4,5,2',4',5'-hexachlorobiphenyl co-treated with PCB 180] results in decreased expression of CSN3 mRNA (PMID 25510870)
- [the compound co-treated with 2,5,2',5'-tetrachlorobiphenyl co-treated with 2,4,5,2',5'-pentachlorobiphenyl co-treated with 2,2',3',4,4',5-hexachlorobiphenyl co-treated with 2,4,5,2',4',5'-hexachlorobiphenyl co-treated with PCB 180] results in increased expression of CSPP1 mRNA (PMID 25510870)
- [the compound co-treated with 2,5,2',5'-tetrachlorobiphenyl co-treated with 2,4,5,2',5'-pentachlorobiphenyl co-treated with 2,2',3',4,4',5-hexachlorobiphenyl co-treated with 2,4,5,2',4',5'-hexachlorobiphenyl co-treated with PCB 180] results in decreased expression of CSRP1 mRNA (PMID 25510870)
- [the compound co-treated with 2,5,2',5'-tetrachlorobiphenyl co-treated with 2,4,5,2',5'-pentachlorobiphenyl co-treated with 2,2',3',4,4',5-hexachlorobiphenyl co-treated with 2,4,5,2',4',5'-hexachlorobiphenyl co-treated with PCB 180] results in decreased expression of CST13 mRNA (PMID 25510870)
- [the compound co-treated with 2,5,2',5'-tetrachlorobiphenyl co-treated with 2,4,5,2',5'-pentachlorobiphenyl co-treated with 2,2',3',4,4',5-hexachlorobiphenyl co-treated with 2,4,5,2',4',5'-hexachlorobiphenyl co-treated with PCB 180] results in decreased expression of CST3 mRNA (PMID 25510870)
- [the compound co-treated with 2,5,2',5'-tetrachlorobiphenyl co-treated with 2,4,5,2',5'-pentachlorobiphenyl co-treated with 2,2',3',4,4',5-hexachlorobiphenyl co-treated with 2,4,5,2',4',5'-hexachlorobiphenyl co-treated with PCB 180] results in decreased expression of CST6 mRNA (PMID 25510870)
- [the compound co-treated with 2,5,2',5'-tetrachlorobiphenyl co-treated with 2,4,5,2',5'-pentachlorobiphenyl co-treated with 2,2',3',4,4',5-hexachlorobiphenyl co-treated with 2,4,5,2',4',5'-hexachlorobiphenyl co-treated with PCB 180] results in decreased expression of CTF2 mRNA (PMID 25510870)
- [the compound co-treated with 2,5,2',5'-tetrachlorobiphenyl co-treated with 2,4,5,2',5'-pentachlorobiphenyl co-treated with 2,2',3',4,4',5-hexachlorobiphenyl co-treated with 2,4,5,2',4',5'-hexachlorobiphenyl co-treated with PCB 180] results in decreased expression of CTNND1 mRNA (PMID 25510870)
- [the compound co-treated with 2,5,2',5'-tetrachlorobiphenyl co-treated with 2,4,5,2',5'-pentachlorobiphenyl co-treated with 2,2',3',4,4',5-hexachlorobiphenyl co-treated with 2,4,5,2',4',5'-hexachlorobiphenyl co-treated with PCB 180] results in decreased expression of CTRC mRNA (PMID 25510870)
- [the compound co-treated with 2,5,2',5'-tetrachlorobiphenyl co-treated with 2,4,5,2',5'-pentachlorobiphenyl co-treated with 2,2',3',4,4',5-hexachlorobiphenyl co-treated with 2,4,5,2',4',5'-hexachlorobiphenyl co-treated with PCB 180] results in increased expression of CTXN1 mRNA (PMID 25510870)
- [the compound co-treated with 2,5,2',5'-tetrachlorobiphenyl co-treated with 2,4,5,2',5'-pentachlorobiphenyl co-treated with 2,2',3',4,4',5-hexachlorobiphenyl co-treated with 2,4,5,2',4',5'-hexachlorobiphenyl co-treated with PCB 180] results in decreased expression of CUTAL mRNA (PMID 25510870)
- [the compound co-treated with 2,5,2',5'-tetrachlorobiphenyl co-treated with 2,4,5,2',5'-pentachlorobiphenyl co-treated with 2,2',3',4,4',5-hexachlorobiphenyl co-treated with 2,4,5,2',4',5'-hexachlorobiphenyl co-treated with PCB 180] results in increased expression of CXCL12 mRNA (PMID 25510870)
- [the compound co-treated with 2,5,2',5'-tetrachlorobiphenyl co-treated with 2,4,5,2',5'-pentachlorobiphenyl co-treated with 2,2',3',4,4',5-hexachlorobiphenyl co-treated with 2,4,5,2',4',5'-hexachlorobiphenyl co-treated with PCB 180] results in decreased expression of CYCT mRNA (PMID 25510870)
- [the compound co-treated with 2,5,2',5'-tetrachlorobiphenyl co-treated with 2,4,5,2',5'-pentachlorobiphenyl co-treated with 2,2',3',4,4',5-hexachlorobiphenyl co-treated with 2,4,5,2',4',5'-hexachlorobiphenyl co-treated with PCB 180] results in decreased expression of CYP11B1 mRNA (PMID 25510870)
- [the compound co-treated with 2,5,2',5'-tetrachlorobiphenyl co-treated with 2,4,5,2',5'-pentachlorobiphenyl co-treated with 2,2',3',4,4',5-hexachlorobiphenyl co-treated with 2,4,5,2',4',5'-hexachlorobiphenyl co-treated with PCB 180] results in decreased expression of CYP17A1 mRNA (PMID 25510870)
- [the compound co-treated with 2,5,2',5'-tetrachlorobiphenyl co-treated with 2,4,5,2',5'-pentachlorobiphenyl co-treated with 2,2',3',4,4',5-hexachlorobiphenyl co-treated with 2,4,5,2',4',5'-hexachlorobiphenyl co-treated with PCB 180] results in increased expression of CYP20A1 mRNA (PMID 25510870)
- [the compound co-treated with 2,5,2',5'-tetrachlorobiphenyl co-treated with 2,4,5,2',5'-pentachlorobiphenyl co-treated with 2,2',3',4,4',5-hexachlorobiphenyl co-treated with 2,4,5,2',4',5'-hexachlorobiphenyl co-treated with PCB 180] results in increased expression of CYP27B1 mRNA (PMID 25510870)
- [the compound co-treated with 2,5,2',5'-tetrachlorobiphenyl co-treated with 2,4,5,2',5'-pentachlorobiphenyl co-treated with 2,2',3',4,4',5-hexachlorobiphenyl co-treated with 2,4,5,2',4',5'-hexachlorobiphenyl co-treated with PCB 180] results in decreased expression of CYP2B9 mRNA (PMID 25510870)
- [the compound co-treated with 2,5,2',5'-tetrachlorobiphenyl co-treated with 2,4,5,2',5'-pentachlorobiphenyl co-treated with 2,2',3',4,4',5-hexachlorobiphenyl co-treated with 2,4,5,2',4',5'-hexachlorobiphenyl co-treated with PCB 180] results in decreased expression of CYP2C38 mRNA (PMID 25510870)
- [the compound co-treated with 2,5,2',5'-tetrachlorobiphenyl co-treated with 2,4,5,2',5'-pentachlorobiphenyl co-treated with 2,2',3',4,4',5-hexachlorobiphenyl co-treated with 2,4,5,2',4',5'-hexachlorobiphenyl co-treated with PCB 180] results in decreased expression of CYP2D34 mRNA (PMID 25510870)
- [the compound co-treated with 2,5,2',5'-tetrachlorobiphenyl co-treated with 2,4,5,2',5'-pentachlorobiphenyl co-treated with 2,2',3',4,4',5-hexachlorobiphenyl co-treated with 2,4,5,2',4',5'-hexachlorobiphenyl co-treated with PCB 180] results in decreased expression of CYP2J13 mRNA (PMID 25510870)
- [the compound co-treated with 2,5,2',5'-tetrachlorobiphenyl co-treated with 2,4,5,2',5'-pentachlorobiphenyl co-treated with 2,2',3',4,4',5-hexachlorobiphenyl co-treated with 2,4,5,2',4',5'-hexachlorobiphenyl co-treated with PCB 180] results in decreased expression of CYP2R1 mRNA (PMID 25510870)
- [the compound co-treated with 2,5,2',5'-tetrachlorobiphenyl co-treated with 2,4,5,2',5'-pentachlorobiphenyl co-treated with 2,2',3',4,4',5-hexachlorobiphenyl co-treated with 2,4,5,2',4',5'-hexachlorobiphenyl co-treated with PCB 180] results in decreased expression of CYP46A1 mRNA (PMID 25510870)
- [the compound co-treated with 2,5,2',5'-tetrachlorobiphenyl co-treated with 2,4,5,2',5'-pentachlorobiphenyl co-treated with 2,2',3',4,4',5-hexachlorobiphenyl co-treated with 2,4,5,2',4',5'-hexachlorobiphenyl co-treated with PCB 180] results in decreased expression of CYSTM1 mRNA (PMID 25510870)
- [the compound co-treated with 2,5,2',5'-tetrachlorobiphenyl co-treated with 2,4,5,2',5'-pentachlorobiphenyl co-treated with 2,2',3',4,4',5-hexachlorobiphenyl co-treated with 2,4,5,2',4',5'-hexachlorobiphenyl co-treated with PCB 180] results in increased expression of D10BWG1070E mRNA (PMID 25510870)
- [the compound co-treated with 2,5,2',5'-tetrachlorobiphenyl co-treated with 2,4,5,2',5'-pentachlorobiphenyl co-treated with 2,2',3',4,4',5-hexachlorobiphenyl co-treated with 2,4,5,2',4',5'-hexachlorobiphenyl co-treated with PCB 180] results in increased expression of D11ERTD726E mRNA (PMID 25510870)
- [the compound co-treated with 2,5,2',5'-tetrachlorobiphenyl co-treated with 2,4,5,2',5'-pentachlorobiphenyl co-treated with 2,2',3',4,4',5-hexachlorobiphenyl co-treated with 2,4,5,2',4',5'-hexachlorobiphenyl co-treated with PCB 180] results in decreased expression of D3ERTD711E mRNA (PMID 25510870)
- [the compound co-treated with 2,5,2',5'-tetrachlorobiphenyl co-treated with 2,4,5,2',5'-pentachlorobiphenyl co-treated with 2,2',3',4,4',5-hexachlorobiphenyl co-treated with 2,4,5,2',4',5'-hexachlorobiphenyl co-treated with PCB 180] results in increased expression of D4ERTD681E mRNA (PMID 25510870)
- [the compound co-treated with 2,5,2',5'-tetrachlorobiphenyl co-treated with 2,4,5,2',5'-pentachlorobiphenyl co-treated with 2,2',3',4,4',5-hexachlorobiphenyl co-treated with 2,4,5,2',4',5'-hexachlorobiphenyl co-treated with PCB 180] results in increased expression of D5ERTD798E mRNA (PMID 25510870)
- [the compound co-treated with 2,5,2',5'-tetrachlorobiphenyl co-treated with 2,4,5,2',5'-pentachlorobiphenyl co-treated with 2,2',3',4,4',5-hexachlorobiphenyl co-treated with 2,4,5,2',4',5'-hexachlorobiphenyl co-treated with PCB 180] results in increased expression of D8ERTD158E mRNA (PMID 25510870)
- [the compound co-treated with 2,5,2',5'-tetrachlorobiphenyl co-treated with 2,4,5,2',5'-pentachlorobiphenyl co-treated with 2,2',3',4,4',5-hexachlorobiphenyl co-treated with 2,4,5,2',4',5'-hexachlorobiphenyl co-treated with PCB 180] results in decreased expression of DAB1 mRNA (PMID 25510870)
- [the compound co-treated with 2,5,2',5'-tetrachlorobiphenyl co-treated with 2,4,5,2',5'-pentachlorobiphenyl co-treated with 2,2',3',4,4',5-hexachlorobiphenyl co-treated with 2,4,5,2',4',5'-hexachlorobiphenyl co-treated with PCB 180] results in increased expression of DACH1 mRNA (PMID 25510870)
- [the compound co-treated with 2,5,2',5'-tetrachlorobiphenyl co-treated with 2,4,5,2',5'-pentachlorobiphenyl co-treated with 2,2',3',4,4',5-hexachlorobiphenyl co-treated with 2,4,5,2',4',5'-hexachlorobiphenyl co-treated with PCB 180] results in decreased expression of DACT1 mRNA (PMID 25510870)
- [the compound co-treated with 2,5,2',5'-tetrachlorobiphenyl co-treated with 2,4,5,2',5'-pentachlorobiphenyl co-treated with 2,2',3',4,4',5-hexachlorobiphenyl co-treated with 2,4,5,2',4',5'-hexachlorobiphenyl co-treated with PCB 180] results in decreased expression of DACT2 mRNA (PMID 25510870)
- [the compound co-treated with 2,5,2',5'-tetrachlorobiphenyl co-treated with 2,4,5,2',5'-pentachlorobiphenyl co-treated with 2,2',3',4,4',5-hexachlorobiphenyl co-treated with 2,4,5,2',4',5'-hexachlorobiphenyl co-treated with PCB 180] results in decreased expression of DAO mRNA (PMID 25510870)
- [the compound co-treated with 2,5,2',5'-tetrachlorobiphenyl co-treated with 2,4,5,2',5'-pentachlorobiphenyl co-treated with 2,2',3',4,4',5-hexachlorobiphenyl co-treated with 2,4,5,2',4',5'-hexachlorobiphenyl co-treated with PCB 180] results in increased expression of DAPK1 mRNA (PMID 25510870)
- [the compound co-treated with 2,5,2',5'-tetrachlorobiphenyl co-treated with 2,4,5,2',5'-pentachlorobiphenyl co-treated with 2,2',3',4,4',5-hexachlorobiphenyl co-treated with 2,4,5,2',4',5'-hexachlorobiphenyl co-treated with PCB 180] results in increased expression of DBF4 mRNA (PMID 25510870)
- [the compound co-treated with 2,5,2',5'-tetrachlorobiphenyl co-treated with 2,4,5,2',5'-pentachlorobiphenyl co-treated with 2,2',3',4,4',5-hexachlorobiphenyl co-treated with 2,4,5,2',4',5'-hexachlorobiphenyl co-treated with PCB 180] results in decreased expression of DBIL5 mRNA (PMID 25510870)
- [the compound co-treated with 2,5,2',5'-tetrachlorobiphenyl co-treated with 2,4,5,2',5'-pentachlorobiphenyl co-treated with 2,2',3',4,4',5-hexachlorobiphenyl co-treated with 2,4,5,2',4',5'-hexachlorobiphenyl co-treated with PCB 180] results in increased expression of DBN1 mRNA (PMID 25510870)
- [the compound co-treated with 2,5,2',5'-tetrachlorobiphenyl co-treated with 2,4,5,2',5'-pentachlorobiphenyl co-treated with 2,2',3',4,4',5-hexachlorobiphenyl co-treated with 2,4,5,2',4',5'-hexachlorobiphenyl co-treated with PCB 180] results in increased expression of DCAF17 mRNA (PMID 25510870)
- [the compound co-treated with 2,5,2',5'-tetrachlorobiphenyl co-treated with 2,4,5,2',5'-pentachlorobiphenyl co-treated with 2,2',3',4,4',5-hexachlorobiphenyl co-treated with 2,4,5,2',4',5'-hexachlorobiphenyl co-treated with PCB 180] results in increased expression of DCK mRNA (PMID 25510870)
- [the compound co-treated with 2,5,2',5'-tetrachlorobiphenyl co-treated with 2,4,5,2',5'-pentachlorobiphenyl co-treated with 2,2',3',4,4',5-hexachlorobiphenyl co-treated with 2,4,5,2',4',5'-hexachlorobiphenyl co-treated with PCB 180] results in decreased expression of DCPP1 mRNA (PMID 25510870)
- [the compound co-treated with 2,5,2',5'-tetrachlorobiphenyl co-treated with 2,4,5,2',5'-pentachlorobiphenyl co-treated with 2,2',3',4,4',5-hexachlorobiphenyl co-treated with 2,4,5,2',4',5'-hexachlorobiphenyl co-treated with PCB 180] results in decreased expression of DCPS mRNA (PMID 25510870)
- [the compound co-treated with 2,5,2',5'-tetrachlorobiphenyl co-treated with 2,4,5,2',5'-pentachlorobiphenyl co-treated with 2,2',3',4,4',5-hexachlorobiphenyl co-treated with 2,4,5,2',4',5'-hexachlorobiphenyl co-treated with PCB 180] results in increased expression of DCX mRNA (PMID 25510870)
- [the compound co-treated with 2,5,2',5'-tetrachlorobiphenyl co-treated with 2,4,5,2',5'-pentachlorobiphenyl co-treated with 2,2',3',4,4',5-hexachlorobiphenyl co-treated with 2,4,5,2',4',5'-hexachlorobiphenyl co-treated with PCB 180] results in increased expression of DDIAS mRNA (PMID 25510870)
- [the compound co-treated with 2,5,2',5'-tetrachlorobiphenyl co-treated with 2,4,5,2',5'-pentachlorobiphenyl co-treated with 2,2',3',4,4',5-hexachlorobiphenyl co-treated with 2,4,5,2',4',5'-hexachlorobiphenyl co-treated with PCB 180] results in increased expression of DDR2 mRNA (PMID 25510870)
- [the compound co-treated with 2,5,2',5'-tetrachlorobiphenyl co-treated with 2,4,5,2',5'-pentachlorobiphenyl co-treated with 2,2',3',4,4',5-hexachlorobiphenyl co-treated with 2,4,5,2',4',5'-hexachlorobiphenyl co-treated with PCB 180] results in decreased expression of DDT mRNA (PMID 25510870)
- [the compound co-treated with 2,5,2',5'-tetrachlorobiphenyl co-treated with 2,4,5,2',5'-pentachlorobiphenyl co-treated with 2,2',3',4,4',5-hexachlorobiphenyl co-treated with 2,4,5,2',4',5'-hexachlorobiphenyl co-treated with PCB 180] results in increased expression of DEFA-RS4 mRNA (PMID 25510870)
- [the compound co-treated with 2,5,2',5'-tetrachlorobiphenyl co-treated with 2,4,5,2',5'-pentachlorobiphenyl co-treated with 2,2',3',4,4',5-hexachlorobiphenyl co-treated with 2,4,5,2',4',5'-hexachlorobiphenyl co-treated with PCB 180] results in decreased expression of DEFB10 mRNA (PMID 25510870)
- [the compound co-treated with 2,5,2',5'-tetrachlorobiphenyl co-treated with 2,4,5,2',5'-pentachlorobiphenyl co-treated with 2,2',3',4,4',5-hexachlorobiphenyl co-treated with 2,4,5,2',4',5'-hexachlorobiphenyl co-treated with PCB 180] results in decreased expression of DEFB11 mRNA (PMID 25510870)
- [the compound co-treated with 2,5,2',5'-tetrachlorobiphenyl co-treated with 2,4,5,2',5'-pentachlorobiphenyl co-treated with 2,2',3',4,4',5-hexachlorobiphenyl co-treated with 2,4,5,2',4',5'-hexachlorobiphenyl co-treated with PCB 180] results in decreased expression of DEFB14 mRNA (PMID 25510870)
- [the compound co-treated with 2,5,2',5'-tetrachlorobiphenyl co-treated with 2,4,5,2',5'-pentachlorobiphenyl co-treated with 2,2',3',4,4',5-hexachlorobiphenyl co-treated with 2,4,5,2',4',5'-hexachlorobiphenyl co-treated with PCB 180] results in decreased expression of DEFB37 mRNA (PMID 25510870)
- [the compound co-treated with 2,5,2',5'-tetrachlorobiphenyl co-treated with 2,4,5,2',5'-pentachlorobiphenyl co-treated with 2,2',3',4,4',5-hexachlorobiphenyl co-treated with 2,4,5,2',4',5'-hexachlorobiphenyl co-treated with PCB 180] results in decreased expression of DEFB41 mRNA (PMID 25510870)
- [the compound co-treated with 2,5,2',5'-tetrachlorobiphenyl co-treated with 2,4,5,2',5'-pentachlorobiphenyl co-treated with 2,2',3',4,4',5-hexachlorobiphenyl co-treated with 2,4,5,2',4',5'-hexachlorobiphenyl co-treated with PCB 180] results in increased expression of DEPDC1A mRNA (PMID 25510870)
- [the compound co-treated with 2,5,2',5'-tetrachlorobiphenyl co-treated with 2,4,5,2',5'-pentachlorobiphenyl co-treated with 2,2',3',4,4',5-hexachlorobiphenyl co-treated with 2,4,5,2',4',5'-hexachlorobiphenyl co-treated with PCB 180] results in decreased expression of DEUP1 mRNA (PMID 25510870)
- [the compound co-treated with 2,5,2',5'-tetrachlorobiphenyl co-treated with 2,4,5,2',5'-pentachlorobiphenyl co-treated with 2,2',3',4,4',5-hexachlorobiphenyl co-treated with 2,4,5,2',4',5'-hexachlorobiphenyl co-treated with PCB 180] results in decreased expression of DGKG mRNA (PMID 25510870)
- [the compound co-treated with 2,5,2',5'-tetrachlorobiphenyl co-treated with 2,4,5,2',5'-pentachlorobiphenyl co-treated with 2,2',3',4,4',5-hexachlorobiphenyl co-treated with 2,4,5,2',4',5'-hexachlorobiphenyl co-treated with PCB 180] results in decreased expression of DIP2B mRNA (PMID 25510870)
- [the compound co-treated with 2,5,2',5'-tetrachlorobiphenyl co-treated with 2,4,5,2',5'-pentachlorobiphenyl co-treated with 2,2',3',4,4',5-hexachlorobiphenyl co-treated with 2,4,5,2',4',5'-hexachlorobiphenyl co-treated with PCB 180] results in decreased expression of DIRAS2 mRNA (PMID 25510870)
- [the compound co-treated with 2,5,2',5'-tetrachlorobiphenyl co-treated with 2,4,5,2',5'-pentachlorobiphenyl co-treated with 2,2',3',4,4',5-hexachlorobiphenyl co-treated with 2,4,5,2',4',5'-hexachlorobiphenyl co-treated with PCB 180] results in increased expression of DISC1 mRNA (PMID 25510870)
- [the compound co-treated with 2,5,2',5'-tetrachlorobiphenyl co-treated with 2,4,5,2',5'-pentachlorobiphenyl co-treated with 2,2',3',4,4',5-hexachlorobiphenyl co-treated with 2,4,5,2',4',5'-hexachlorobiphenyl co-treated with PCB 180] results in decreased expression of DISP2 mRNA (PMID 25510870)
- [the compound co-treated with 2,5,2',5'-tetrachlorobiphenyl co-treated with 2,4,5,2',5'-pentachlorobiphenyl co-treated with 2,2',3',4,4',5-hexachlorobiphenyl co-treated with 2,4,5,2',4',5'-hexachlorobiphenyl co-treated with PCB 180] results in decreased expression of DKK4 mRNA (PMID 25510870)
- [the compound co-treated with 2,5,2',5'-tetrachlorobiphenyl co-treated with 2,4,5,2',5'-pentachlorobiphenyl co-treated with 2,2',3',4,4',5-hexachlorobiphenyl co-treated with 2,4,5,2',4',5'-hexachlorobiphenyl co-treated with PCB 180] results in increased expression of DLEU2 mRNA (PMID 25510870)
- [the compound co-treated with 2,5,2',5'-tetrachlorobiphenyl co-treated with 2,4,5,2',5'-pentachlorobiphenyl co-treated with 2,2',3',4,4',5-hexachlorobiphenyl co-treated with 2,4,5,2',4',5'-hexachlorobiphenyl co-treated with PCB 180] results in decreased expression of DLEU7 mRNA (PMID 25510870)
- [the compound co-treated with 2,5,2',5'-tetrachlorobiphenyl co-treated with 2,4,5,2',5'-pentachlorobiphenyl co-treated with 2,2',3',4,4',5-hexachlorobiphenyl co-treated with 2,4,5,2',4',5'-hexachlorobiphenyl co-treated with PCB 180] results in decreased expression of DLG2 mRNA (PMID 25510870)
- [the compound co-treated with 2,5,2',5'-tetrachlorobiphenyl co-treated with 2,4,5,2',5'-pentachlorobiphenyl co-treated with 2,2',3',4,4',5-hexachlorobiphenyl co-treated with 2,4,5,2',4',5'-hexachlorobiphenyl co-treated with PCB 180] results in increased expression of DLGAP5 mRNA (PMID 25510870)
- [the compound co-treated with 2,5,2',5'-tetrachlorobiphenyl co-treated with 2,4,5,2',5'-pentachlorobiphenyl co-treated with 2,2',3',4,4',5-hexachlorobiphenyl co-treated with 2,4,5,2',4',5'-hexachlorobiphenyl co-treated with PCB 180] results in decreased expression of DMD mRNA (PMID 25510870)
- [the compound co-treated with 2,5,2',5'-tetrachlorobiphenyl co-treated with 2,4,5,2',5'-pentachlorobiphenyl co-treated with 2,2',3',4,4',5-hexachlorobiphenyl co-treated with 2,4,5,2',4',5'-hexachlorobiphenyl co-treated with PCB 180] results in decreased expression of DMRTC1B mRNA (PMID 25510870)
- [the compound co-treated with 2,5,2',5'-tetrachlorobiphenyl co-treated with 2,4,5,2',5'-pentachlorobiphenyl co-treated with 2,2',3',4,4',5-hexachlorobiphenyl co-treated with 2,4,5,2',4',5'-hexachlorobiphenyl co-treated with PCB 180] results in decreased expression of DNAH8 mRNA (PMID 25510870)
- [the compound co-treated with 2,5,2',5'-tetrachlorobiphenyl co-treated with 2,4,5,2',5'-pentachlorobiphenyl co-treated with 2,2',3',4,4',5-hexachlorobiphenyl co-treated with 2,4,5,2',4',5'-hexachlorobiphenyl co-treated with PCB 180] results in decreased expression of DNAJC27 mRNA (PMID 25510870)
- [the compound co-treated with 2,5,2',5'-tetrachlorobiphenyl co-treated with 2,4,5,2',5'-pentachlorobiphenyl co-treated with 2,2',3',4,4',5-hexachlorobiphenyl co-treated with 2,4,5,2',4',5'-hexachlorobiphenyl co-treated with PCB 180] results in decreased expression of DNAJC6 mRNA (PMID 25510870)
- [the compound co-treated with 2,5,2',5'-tetrachlorobiphenyl co-treated with 2,4,5,2',5'-pentachlorobiphenyl co-treated with 2,2',3',4,4',5-hexachlorobiphenyl co-treated with 2,4,5,2',4',5'-hexachlorobiphenyl co-treated with PCB 180] results in decreased expression of DNASE2B mRNA (PMID 25510870)
- [the compound co-treated with 2,5,2',5'-tetrachlorobiphenyl co-treated with 2,4,5,2',5'-pentachlorobiphenyl co-treated with 2,2',3',4,4',5-hexachlorobiphenyl co-treated with 2,4,5,2',4',5'-hexachlorobiphenyl co-treated with PCB 180] results in increased expression of DNMT3B mRNA (PMID 25510870)
- [the compound co-treated with 2,5,2',5'-tetrachlorobiphenyl co-treated with 2,4,5,2',5'-pentachlorobiphenyl co-treated with 2,2',3',4,4',5-hexachlorobiphenyl co-treated with 2,4,5,2',4',5'-hexachlorobiphenyl co-treated with PCB 180] results in decreased expression of DNMT3L mRNA (PMID 25510870)
- [the compound co-treated with 2,5,2',5'-tetrachlorobiphenyl co-treated with 2,4,5,2',5'-pentachlorobiphenyl co-treated with 2,2',3',4,4',5-hexachlorobiphenyl co-treated with 2,4,5,2',4',5'-hexachlorobiphenyl co-treated with PCB 180] results in increased expression of DOCK11 mRNA (PMID 25510870)
- [the compound co-treated with 2,5,2',5'-tetrachlorobiphenyl co-treated with 2,4,5,2',5'-pentachlorobiphenyl co-treated with 2,2',3',4,4',5-hexachlorobiphenyl co-treated with 2,4,5,2',4',5'-hexachlorobiphenyl co-treated with PCB 180] results in increased expression of DOCK7 mRNA (PMID 25510870)
- [the compound co-treated with 2,5,2',5'-tetrachlorobiphenyl co-treated with 2,4,5,2',5'-pentachlorobiphenyl co-treated with 2,2',3',4,4',5-hexachlorobiphenyl co-treated with 2,4,5,2',4',5'-hexachlorobiphenyl co-treated with PCB 180] results in decreased expression of DOK3 mRNA (PMID 25510870)
- [the compound co-treated with 2,5,2',5'-tetrachlorobiphenyl co-treated with 2,4,5,2',5'-pentachlorobiphenyl co-treated with 2,2',3',4,4',5-hexachlorobiphenyl co-treated with 2,4,5,2',4',5'-hexachlorobiphenyl co-treated with PCB 180] results in decreased expression of DOK6 mRNA (PMID 25510870)
- [the compound co-treated with 2,5,2',5'-tetrachlorobiphenyl co-treated with 2,4,5,2',5'-pentachlorobiphenyl co-treated with 2,2',3',4,4',5-hexachlorobiphenyl co-treated with 2,4,5,2',4',5'-hexachlorobiphenyl co-treated with PCB 180] results in increased expression of DPH5 mRNA (PMID 25510870)

Compound: 2,4,4'-trichlorobiphenyl (MeSH C081766)
